# Sulfuric acid (NF)
KEGG drug D05963
Also called: Sulfate

[Properties]
* Formula: H2SO4
* Exact mass: 97.9674
* Mol weight: 98.08

[Efficacy]
* Pharmaceutic aid (acidifying agent)

[Comment]
* Same as: C00059

[Cross-references]
* CAS: 7664-93-9
* PubChem: 47207621
* LigandBox: D05963
* NIKKAJI: J3.749D
